Candidate Homo sapiens genes, from OCR of the figure and alias matching: DLL4, BMP10, VEGFA, PTEN

Caption: Endoglin, mutated in HHT1, is a coreceptor of ALK1 for BMP9/10 ligands, whose signaling inhibits endothelial cell proliferation and mural cell recruitment. This pathway confers a stalk cell endothelial phenotype. VEGFA signaling is proangiogenic, through the PI3K/AKT pathway, and confers a tip cell endothelial phenotype. The tumor suppressor PTEN is a mediary between these 2 pathways. To control angiogenic sprouting, adjacent arterial endothelial cells use cell contact Notch signaling to regulate tip and stalk cell phenotypes. The decoy receptor Vegfr1 is also employed since it competitively binds with VEGFA to lower the relative exposure of Vegfr2 to surrounding VEGFA.
Paper: A theory for polymicrogyria and brain arteriovenous malformations in HHT. Jesse M. Klostranec, et al. Neurology. 2019 Jan 1;92(1):34-42. PMC6336165, F2
Pathway figure: Theory for polymicrogyria and brain arteriovenous malformations in HHT
